Salicyl-threonyl-PmsG (cpd36438) in ModelSEED biochemistry

formula C25H37N4O12PR2S, charge 0; SMILES *[NH2+][C@@H](COP(=O)([O-])OCC(C)(C)[C@@H](O)C(=O)NCCC(=O)NCCSC(=O)[C@@H](NC(=O)c1ccccc1O)[C@@H](C)O)C(*)=O

Synonyms: a salicyl-N-threonyl-[PmsG non-ribosomal peptide synthase protein]

MetaCyc Salicyl-threonyl-PmsG

Formed in:
- Threonyl-PmsG + S-salicyl-PmsE <=> H+ + ACP + Salicyl-threonyl-PmsG (rxn43667)
Consumed in:
- Salicyl-threonyl-PmsG <=> H2O + Salicylmethyloxazolinyl-PmsG (rxn45991)